EC 1.1.1.294: chlorophyll(ide) b reductase

Other names: Chl b reductase; chlorophyll b reductase
Class: Oxidoreductases (EC 1.-.-.-) > Acting on the CH-OH group of donors (EC 1.1.-.-) > With NAD(+) or NADP(+) as acceptor (EC 1.1.1.-)
Reaction catalysed:
- 7(1)-hydroxychlorophyllide a + NAD(+) = chlorophyllide b + NADH + H(+)
- 7(1)-hydroxychlorophyllide a + NADP(+) = chlorophyllide b + NADPH + H(+)
Rhea reactions: 7(1)-hydroxychlorophyllide a + NAD(+) = chlorophyllide b + NADH + H(+) (RHEA:24768); 7(1)-hydroxychlorophyllide a + NADP(+) = chlorophyllide b + NADPH + H(+) (RHEA:24772); 7(1)-hydroxychlorophyll a + NAD(+) = chlorophyll b + NADH + H(+) (RHEA:43488); 7(1)-hydroxychlorophyll a + NADP(+) = chlorophyll b + NADPH + H(+) (RHEA:43492)
Comments:
- Carries out the first step in the conversion of chlorophyll b to chlorophyll a.
- Involved in chlorophyll degradation, which occurs during leaf senescence and it also forms part of the chlorophyll cycle, which interconverts chlorophyll a and b in response to changing light conditions.
- While both chlorophyll a and chlorophyll b are found in higher plants, only breakdown products derived from chlorophyll a are found in the end products, i.e. non-fluorescent chlorophyll catabolites (NCCs).
- The transition from chlorophyll b, which contains a formyl group on C7, to chlorophyll a, which contains a methyl group on C7, proceeds through the intermediate 7(1)-hydroxychlorophyll.
- Another enzyme, which requires ferredoxin but has not been characterized fully, is required to complete the conversion.

Swiss-Prot proteins (4 in 2 organisms):
- Arabidopsis thaliana (Mouse-ear cress): NOL (Q8LEU3), NYC1 (Q93ZA0)
- Oryza sativa subsp. japonica (Rice): NOL (Q84ST4), NYC1 (Q5N800)
